Neuroinflammation leads to N/A, Neurodegeneration
Key event relationship 208, AOP-Wiki
Upstream event: Neuroinflammation
Downstream event: N/A, Neurodegeneration

Taxa (evidence): human (high), mouse (high), rat (high)
Life stages: During brain development, adulthood and aging (high)
Sex: Mixed (high)

Part of:
- Chronic binding of antagonist to N-methyl-D-aspartate receptors (NMDARs) during brain development leads to neurodegeneration with impairment in learning and memory in aging (AOP 12)
- Binding of agonists to ionotropic glutamate receptors in adult brain causes excitotoxicity that mediates neuronal cell death, contributing to learning and memory impairment. (AOP 48)
- Binding of Sars-CoV-2 spike protein to ACE 2 receptors expressed on brain cells (neuronal and non-neuronal) leads to neuroinflammation resulting in encephalitis (AOP 374)
- Neuron defect induced early behavioral change (AOP 471)

Description:
It is well accepted that chronic neuroinflammation is involved in the pathogenesis of neurodegenerative diseases (McNaull et al., 2010; Tansey and Goldberg, 2009; Thundyil and Lim, 2015 ). Chronic neuroinflammation can cause secondary damage (Kraft and Harry, 2011). The mechanisms by which neuroinflammation (i.e. activated microglia and astrocytes) can kill neurons and induce/exacerbate the neurodegenerative process has been suggested to include the release of nitric oxide that causes inhibition of neuronal respiration, ROS and RNS production, and rapid glutamate release resulting in excitotoxic death of neurons (Brown & Bal-Price, 2003; Kraft & Harry, 2011; Taetzsch & Block, 2013). Glial reactivity is also associated with excessive production and release of pro-inflammatory cytokines that not only affect neurons, but also have detrimental feedback effects on microglia (Heneka et al., 2014). For example, sustained exposure to bacterial lipopolysaccharide (LPS) or to other pro-inflammatory mediators was shown to restrict microglial phagocytosis of misfiled and aggregated proteins (Sheng et al., 2003). Systemic immune challenge during pregnancy leading to microglial activation caused increased deposition of amyloid plaques and tau hyperphosphorylation in aged mice (Krstic et al., 2012, 2013), suggesting that neuroinflammation is involved in the amyloid plaques and neurofibrillary tangles formation. There is further evidence that the formation of neurofibrillary tangles is caused by microglial cell-driven neuroinflammation, since LPS-induced systemic inflammation increased tau pathology (Kitazawa et al., 2005).
Sars-CoV-2 specific evidence:
Studies on post-mortem cases indicate that lymphocytes and monocytes infiltrate in brain vessel walls, exacerbating the neuronal degeneration and demyelination process (Wu et al., 2020)
The aberrant immune response characterized by a surge in cytokine levels (e.g., IL-6) derived by SARS-CoV-2 accelerates the process of neurodegeneration that may contribute to the development of neurodegenerative diseases (Debnath et al. 2020).
SARS-CoV-2 can infect human brain organoids resulting in unique metabolic changes and the death of infected and neighbouring neurons. This phenotype is accompanied by impaired synaptogenesis (Song et al., 2020) (Mesci et al, 2020).
Moreover, it is hypothesized that an autoimmune reaction mediated by the cross-reaction between viral particles and myelin basic protein may provide the driving force for neural demyelination, as part of the neurodegenerative process. This hypothesis is supported by the fact that the genome of other coronaviruses like CoV-OC43 and CoV-229E, as well as their antibodies, has been isolated from the CNS of Multiple Sclerosis (MS) patients, and coronavirus-like particles have been found in perivascular cuffs of human MS brain (Montalvan et al. 2020). In fact, the virus might lie dormant in astrocytes and oligodendrocytes and trigger the autoimmunity mediated by molecular mimicry (Mohammadi et al., 2020).
Neurons are the target cells undergoing degeneration during infection, in part due to apoptosis (de Assis et al. 2020). Intracerebral inoculation with CoV-OC43 in susceptible mice led to an acute encephalitis, with neuronal cell death by necrosis and apoptosis (Jacomy H, et al. 2006).
SARS-CoV infection causes neuronal death (even in the absence of encephalitis) in mice transgenic for human ACE2. Death of the animal likely results from dysfunction and/or death of infected neurons, especially those located in cardiorespiratory centres in the medulla. The absence of the host cell receptor prevents severe murine brain disease (Netland J, et al. 2008).

Biological plausibility:
Neuroinflammation is a component of neurodegenerative diseases such as Alzheimer’s and Parkinson’s disease (Neumann, 2001) which may play a secondary or an active primary role in the disease process (Hirsch and Hunot, 2009). McNaull and coworkers (McNaull et al., 2010) suggested that early developmental onset of brain inflammation could be linked with late onset of Alzheimer’s disease. A recent paper by Krstic and coworkers (2012) showed that a systemic immune challenge during late gestation predispose mice to develop Alzheimer’s like pathology when aging, suggesting a causal link between systemic inflammation, neuroinflammation, and the onset of Alzheimer’s disease. Regarding toxicant-induced neuroinflammation, microglial/astrocyte activation and chronic neuron damage may continue for years after initial exposure (Taetsch and Block, 2013), suggesting that chronical neuroinflammation and neurodegeneration have a slow long-term temporal evolution. Ongoing neuroinflammation can be visualized in patients using the positron emission tomography (PET) ligand [11C] (R)-PK11195 (Cagnin et al., 2001). Recent genome-wide association study (GWAS) analyses of sporadic Alzheimer's disease revealed a set of genes that point to a pathogenic role of neuroinflammation in Alzheimer's disease (for review, see Heneka et al., 2014). High levels of pro-inflammatory cytokines produced by activated microglia and astrocytes are detected in the brain of Alzheimer's subjects and animal models (McGeer and McGeer, 1998; Janelsins et al., 2005).

Empirical evidence:
Include consideration of temporal concordance here
Pb
Rats treated from gestation day 5 till postnatal day 180 with a mixture of Pb/Cd/As showed in early adulthood increased levels of IL-1b, IL-6 and TNF-a in hippocampus and frontal cortex associated with increased Ab levels, where Pb applied alone triggered maximal Ab induction (Ashok et al., 2015). Similarly, monkeys exposed during infancy to Pb (from birth to 400 days to 1 mg Pb /kg/day) showed in aging (23 y old) an overexpression of APP and Abeta (Bihaqi et al., 2011), and of Tau mRNA and protein (Bihaqi and Zawa, 2013). Similar observations were made in old rats (18-20 months) when exposed to Pb (0.2% in drinking water) from postnatal day 1 to 20 (Basha et al., 2005; Zawia and Basha, 2005; Bihaqi et al., 2014). This was associated with cognitive impairment, observed only if animals were exposed when young (Bihaqi et al., 2014). Perinatal exposure to Pb leading to a blood concentration of 10 mg/dl (a concentration considered as safe for human) promotes Tau phosphorylation in forebrain, cerebellum and hippocampus (Gassowska et al., 2016).
However, adult exposure may also increase the risk of neurodegeneration, as suggested by the two following studies:
- human Tg-SwD1 APP transgenic mice treated with Pb (27 mg/kg/day by gavage) for 6 weeks beginning at 8 weeks of age showed increased accumulation of Abeta and amyloid plaques (Gu et al., 2012).
- former organolead workers had increased tibia Pb level associated with peristent brain damage measured by MRI (Stewart et al., 2006).
Some in vitro and in vivo experiments show also that neuroinflammation can lead to degeneration:
- the conditioned medium of Pb-treated microglial cells (10 microM for 12h) caused the death of neuroblastoma cells (Kumawak et al., 2014).
- immature 3D cultures treated with Pb for 10 days exhibited neuroinflammation and neuronal death was exacerbated 10 days after the end of treatment, supporting the fact that neuroinflammation leads to neurodegeneration (Zurich et al., 2002).
- In vivo and in vitro experiments showed that Pb cause microglial activation, which upregulate the levels of pro-inflammatory cytokines (IL-1b, TNF-a) and of iNOS and cause neuronal injury and neuronal death in hippocampus. These effects are significantly reversed by minocycline, an antibiotic blocking microglial reactivity, showing the essential role of neuroinflammation in hippocampal neurodegeneration (Liu et al., 2012)
- gestational exposure of mouse to Pb (0.1 mM in drinking water) led at PND 21 to increased brain mRNA expression of IL-6 and glial finbrillary acidic protein (GFAP) as marker of astrogliosis, as well as of caspase 1 and NOS 2, suggesting a link between Pb-induced neuroinflammation and deletrious effects on neurons (Kasten-Jolly et al., 2011, 2012)
Domoic acid
DomA promotes the expression of inflammatory genes in the brain, such as cyclooxygenase 2 (COX2) and the development of neurodegeneration (Ryan et al., 2005). By using COX2 inhibitors that causes decrease the appearance of DomA-induced neurodegeneration, they have concluded that neuroinflammation contributes towards the development of neurodegeneration (Ryan et al., 2011).

Uncertainties and inconsistencies:
Long-term treatments with NSAIDs (non-steroidal anti-inflammatory drugs) have a preventive effect on Alzheimer's disease development (Piertrzick and Behl, 2005; Wang et al., 2015), but such treatment has no effect or is even detrimental if administered once the disease is at an advanced stage (Lichtenstein et al., 2010), This may be due to the dual protective/destructive effects of neuroinflammation and to its complexity.
Serum Pb level negatively correlates with verbal memory score, but not with abnormal cognition in Alzheimer's disease (Park et al., 2014). Epidemiologic studies are not well-suited to accomodate the long latency period between exposures during early life and late onset of Alzheimer's disease, even if bone Pb content is an accurate measurement of historical Pb exposure in adult (Bakulski et al., 2012).
Besides neuroinflammation or effects associated with neuroinflammation, other mechanisms may be involved in neurodegeneration with Abeta and tau accumulation: Pb-induced epigenetic modifications of genes involved in the amyloid cascade or tau expression may contribute to the accumulation of Abeta and tau accumulation following developmental exposure to Pb (Zawia and Basha, 2005; Basha and Reddy, 2010). Also oxidative damage to DNA was shown to be involved in delayed effects observed in old rats (PD 600), if exposed early postanatally (PD 1 to 20) (Bolin et al., 2006)
Gap of knowledge: there are no studies showing that glufosinate-induced neuroinflammation leads to neurodegeneration.

Quantitative understanding:
Is it known how much change in the first event is needed to impact the second? Are there known modulators of the response-response relationships? Are there models or extrapolation approaches that help describe those relationships?
There are few studies where markers of neuroinflammation are measured simultaneously with markers of cell death and neurodegeneration. In addition, neuroinflammation is a complex KE, since the neurodegenerative consequences depend on the microglial phenotype, which has been measured only in very recent studies. An attempt to link KEup to KEdown quantitatively is provided below.
Endpoints relevant for KEup Neuroinflammation | Endpoints relevant for KEdown Neurodegeneration | Model and treatments | Reference
| | |
IL-6, IL-1b, TNF-a increased about 2x in hippocampus and frontal cortex | Abeta 1-42 and Abeta 1-40 increased of 50% in frontal cortex and hippocampus Among individual metals, Pb triggered the maxiumum induction | Exposure to a mixture of arsenic (0.38 ppm), cadmium (0.098 ppm) and Pb (0.22 ppm) or Pb alone (2.2 ppm) Rat: from gestational day 05 to postnatal day 180. Observation in early adulthood | Ashok et al., 2015
Modulation of IL-6, TGF-b1 and IL-1beta Upregulation of GFAP (astrocyte reactivity) | Caspase 1 and NOS2 gene expression increased | Mouse treated with Pb (0.1mM) in drinking water from gestation-day 8 to PND21 | Kasten-Jolly et al., 2011, 2012
Microglial reactivity about 3x, about 4X increase of IL-1 beta, TNF-alpha, iNOS Blockade by minocycline (in vivo and in vitro) | About 5x increase of neuronal death in hippocampus back to control levels in vivo and in vitro | Rat exposed to Pb (100ppm) from 24 to 80 days of age hippocampal neurons+ microglia co-cultures (50 mmol /L Pb for 48 h) | Liu et al., 2012
Microglial and astrocyte reactivities observed at the end of the 10-day treatment | Decrease in markers of cholinergic and GABAergic neurons that was exacerbated (30-60% increased) if harvest was performed not immediately after the 10-day treatment but after another 10-day period devoid of treatment | Immature 3D cultures of fetal rat brain cells Pb (10-6 -10-4 M) applied for 10 days followed by another period of 10 days without treatment | Zurich et al., 2002

Taxonomic applicability:
The hypotheisis of developmental origin of Pb-induced neurodegeneration was tested and observed in Zebra fish by Lee and Freeman (2014).

References:
Ashok A, Rai NK, Tripathi S, Bandyopadhyay S., Exposure to As-, Cd-, and Pb-mixture induces Abeta, amyloidogenic APP processing and cognitive impairments via oxidative stress-dependent neuroinflammation in young rats. Toxicol Sci., 2015, 143(1): 64-80.
Bakulski KM, Park SK, Weisskopf MG, Tucker KL, Sparrow D, Spiro A, 3rd, et al. 2014. Lead exposure, B vitamins, and plasma homocysteine in men 55 years of age and older: the VA normative aging study. Environ Health Perspect 122(10): 1066-1074.
Basha MR, Murali M, Siddiqi HK, Ghosal K, Siddiqi OK, Lashuel HA, et al. 2005. Lead (Pb) exposure and its effect on APP proteolysis and Abeta aggregation. FASEB J 19(14): 2083-2084.
Basha R, Reddy GR. 2010. Developmental exposure to lead and late life abnormalities of nervous system. Indian journal of experimental biology 48(7): 636-641.
Bihaqi SW, Huang H, Wu J, Zawia NH. 2011. Infant exposure to lead (Pb) and epigenetic modifications in the aging primate brain: implications for Alzheimer's disease. J Alzheimers Dis 27(4): 819-833.
Bihaqi SW, Zawia NH. 2013. Enhanced taupathy and AD-like pathology in aged primate brains decades after infantile exposure to lead (Pb). Neurotoxicology 39: 95-101.
Bihaqi SW, Bahmani A, Subaiea GM, Zawia NH. 2014. Infantile exposure to lead and late-age cognitive decline: relevance to AD. Alzheimer's & dementia : the journal of the Alzheimer's Association 10(2): 187-195.
Bolin CM, Basha R, Cox D, Zawia NH, Maloney B, Lahiri DK, et al. 2006. Exposure to lead and the developmental origin of oxidative DNA damage in the aging brain. Faseb J 20(6): 788-790.
Brown GC, Bal-Price A., Inflammatory neurodegeneration mediated by nitric oxide, glutamate, and mitochondria. Mol Neurobiol., 2003, 27(3): 325-355.
Cagnin A, Brooks DJ, Kennedy AM, Gunn RN, Myers R, Turkheimer FE, et al., In-vivo measurement of activated microglia in dementia. Lancet, 2001, 358(9280): 461-467.
Gassowska M, Baranowska-Bosiacka I, Moczydlowska J, Tarnowski M, Pilutin A, Gutowska I, et al. 2016. Perinatal exposure to lead (Pb) promotes Tau phosphorylation in the rat brain in a GSK-3beta and CDK5 dependent manner: Relevance to neurological disorders. Toxicology 347-349: 17-28.
Gu H, Robison G, Hong L, Barrea R, Wei X, Farlow MR, et al. 2012. Increased beta-amyloid deposition in Tg-SWDI transgenic mouse brain following in vivo lead exposure. Toxicol Lett 213(2): 211-219.
Heneka MT, Kummer MP, Latz E., Innate immune activation in neurodegenerative disease. Nat Rev Immunol., 2014, 14(7): 463-477.
Hirsch EC, Hunot S., Neuroinflammation in Parkinson's disease: a target for neuroprotection? Lancet Neurol., 2009, 8: 382-397
Janelsins MC, Mastrangelo MA, Oddo S, LaFerla FM, Federoff HJ, Bowers WJ., Early correlation of microglial activation with enhanced tumor necrosis factor-alpha and monocyte chemoattractant protein-1 expression specifically within the entorhinal cortex of triple transgenic Alzheimer's disease mice. J Neuroinflammation, 2005, 2: 23.
Kasten-Jolly J, Heo Y, Lawrence DA. 2011. Central nervous system cytokine gene expression: modulation by lead. J Biochem Mol Toxicol 25(1): 41-54.
Kasten-Jolly J, Pabello N, Bolivar VJ, Lawrence DA. 2012. Developmental lead effects on behavior and brain gene expression in male and female BALB/cAnNTac mice. Neurotoxicology 33(5): 1005-1020.
Kitazawa M, Oddo S, Yamasaki TR, Green KN, LaFerla FM., Lipopolysaccharide-induced inflammation exacerbates tau pathology by a cyclin-dependent kinase 5-mediated pathway in a transgenic model of Alzheimer's disease. J Neurosci., 2005, 25(39): 8843-8853.
Kraft AD, Harry GJ., Features of microglia and neuroinflammation relevant to environmental exposure and neurotoxicity. International Journal of Environmental research and Public Health., 2011, 8(7): 2980-3018.
Krstic, D., A. Madhusudan, et al., 2012. Systemic immune challenges trigger and drive Alzheimer-like neuropathology in mice. J Neuroinflammation, 2012, 9: 151.
Krstic D, Knuesel I. 2013. Deciphering the mechanism underlying late-onset Alzheimer disease. Nature reviews Neurology 9(1): 25-34.
Kumawat KL, Kaushik DK, Goswami P, Basu A. 2014. Acute exposure to lead acetate activates microglia and induces subsequent bystander neuronal death via caspase-3 activation. Neurotoxicology 41: 143-153.
Lee J, Freeman JL. 2014. Zebrafish as a model for investigating developmental lead (Pb) neurotoxicity as a risk factor in adult neurodegenerative disease: a mini-review. Neurotoxicology 43: 57-64.
Lichtenstein MP, Carriba P, Masgrau R, Pujol A, Galea E., Staging anti-inflammatory therapy in Alzheimer's disease. Frontiers in Aging Neuroscience, 2010, 2: 142.
Liu MC, Liu XQ, Wang W, Shen XF, Che HL, Guo YY, et al. 2012. Involvement of microglia activation in the lead induced long-term potentiation impairment. PLoS One 7(8): e43924.
McGeer PL, McGeer EG., Glial cell reactions in neurodegenerative diseases: Pathophysiology and therapeutic interventions. Alzheimer DisAssocDisord, 1998, 12 Suppl. 2: S1-S6.
McNaull BB, Todd S, McGuinness B, Passmore AP., Inflammation and Anti-Inflammatory Strategies for Alzheimer's Disease - A Mini-Review. Gerontology, 2010, 56: 3-14.
Neumann H., Control of Glial Immune Function by Neurons. Glia, 2001, 36: 191-199
Park JH, Lee DW, Park KS, Joung H. 2014. Serum trace metal levels in Alzheimer's disease and normal control groups. American journal of Alzheimer's disease and other dementias 29(1): 76-83.
Pietrzik, C. and C. Behl., Concepts for the treatment of Alzheimer's disease: molecular mechanisms and clinical application. Int J Exp Pathol., 2005, 86(3): 173-185.
Ryan JC, Morey JS, Ramsdell JS, Van Dolah FM. Acute phase gene expression in mice exposed to the marine neurotoxin domoic acid. Neuroscience 2005. 136: 1121-1132.
Ryan JC, Cross CA, Van Dolah FM. Effects of COX inhibitors on neurodegeneration and survival in mice exposed to the marine neurotoxin domoic acid. Neurosci Lett. 2011. 487: 83-87.
Sheng JG, Bora SH, Xu G, Borchelt DR, Price DL, Koliatsos VE., Lipopolysaccharide-induced-neuroinflammation increases intracellular accumulation of amyloid precursor protein and amyloid beta peptide in APPswe transgenic mice. Neurobiol Dis., 2003, 14(1): 133-145.
Stewart WF, Schwartz BS, Davatzikos C, Shen D, Liu D, Wu X, et al. 2006. Past adult lead exposure is linked to neurodegeneration measured by brain MRI. Neurology 66(10): 1476-1484.
Taetzsch T, Block ML., Pesticides, microglial NOX2, and Parkinson's disease. J Biochem Mol Toxicol., 2013, 27(2): 137-149.
Tansey MG, Goldberg MS., Neuroinflammation in Parkinson's disease: Its role in neuronal death and implications for therapeutic intervention. Neurobiol Dis., 2010, 37(3):510-8.
Thundyil J, Lim KL. 2015. DAMPs and neurodegeneration. Ageing research reviews 24(Pt A): 17-28.
Wang J, Tan L, Wang HF, Tan CC, Meng XF, Wang C, Tang SW, Yu JT (2015) Anti-inflammatory drugs and risk of Alzheimer's disease: an updated systematic review and meta-analysis. J Alzheimers Dis 44: 385-96
Zawia NH, Basha MR. 2005. Environmental risk factors and the developmental basis for Alzheimer's disease. Rev Neurosci 16(4): 325-337.
Zurich M-G, Eskes C, Honegger P, Bérode M, Monnet-Tschudi F. 2002. Maturation-dependent neurotoxicity of lead aceate in vitro: Implication of glial reactions. J Neurosc Res 70: 108-116.
Sars-CoV-2-related references:
Debnath M et al. Changing dynamics of psychoneuroimmunology during COVID-19 pandemic. Brain Behav Immun Health. 2020 May;5:100096.
Jacomy H, et al. Human coronavirus OC43 infection induces chronic encephalitis leading to disabilities in BALB/C mice. Virology. (2006) 349:335–46
Mesci P et al. Sofosbuvir protects human brain organoids against SARS-CoV-2. bioRxiv. 2020. Available at: doi: https://doi.org/10.1101/2020.05.30.125856
Mohammadi S. et al. Understanding the Immunologic Characteristics of Neurologic Manifestations of SARS-CoV-2 and Potential Immunological Mechanisms. Mol Neurobiol. 2020 Dec;57(12):5263-5275.
Montalvan V, Lee J, Bueso T, De Toledo J, Rivas K (2020) Neurological manifestations of COVID-19 and other coronavirus infections: a systematic review. Clin Neurol Neurosurg. 2020 Jul;194:105921.
Netland J, et al. Severe acute respiratory syndrome coronavirus infection causes neuronal death in the absence of encephalitis in mice transgenic for human ACE2. J Virol. 2008;82:7264–7275.
Song et al. Neuroinvasive potential of SARS-CoV-2 revealed in a human brain organoid model. bioRxiv. 2020. Available at: https://www.biorxiv.org/content/10.1101/2020.06.25.169946v1
Wu Y, et al. Nervous system involvement after infection with COVID19 and other coronaviruses. Brain Behav Immun. 2020 Jul;87:18-22.
Zanin L, et al. SARS-CoV-2 can induce brain and spine demyelinating lesions. Acta Neurochir (Wien). 2020 Jul;162(7):1491-1494.